With TOR less is more: a key role for the conserved nutrient sensing TOR pathway in aging
With TOR less is more: a key role for the conserved nutrient sensing TOR pathway in aging. Pankaj Kapahi, et al. Cell Metab. ;11(6):453-465. PMC2885591, F1

TORC1 integrates intra- and extracellular environmental cues through discrete signaling modules that sense and relay diverse inputs to a central “signaling core” (in green). This figure summarizes biochemical evidence from various studies that have identified the inputs and outputs of TORC1. Various outputs (in grey) that keep cellular growth in balance with the environment are regulated by TORC1. See main text for details.

Automatic matches of the figure's words to Homo sapiens gene names (unchecked): ARNT, TSC2, TSC1, VHL, RHEB, IRS1, IRS2, DEPTOR, MLST8
Automatic matches of the figure's words to Mus musculus gene names (unchecked): Arnt, Tsc2, Tsc1, Vhl, Rheb, Irs1, Irs2, Deptor, Mlst8
